Relations of Homo sapiens BCLAF3 in Comparative Toxicogenomics Database, through Pathway Commons

BCLAF3 is affected by Aflatoxin B2 alpha [PMID 30157460]; FR900359 [PMID 37730182]; Resveratrol [PMID 23557933]; aflatoxin B1 [PMID 21641981]; aristolochic acid A [PMID 33212167]; benzo[a]pyrene [PMID 27901495]; butanal [PMID 26079696]; caffeine [PMID 35688186]; coumarin [PMID 35688186]; coumestrol [PMID 19167446]; cyclosporin A [PMID 25562108]; ethyl methanesulfonate [PMID 23649840]; folic acid [PMID 21867686]; methyl methanesulfonate [PMID 23649840]; paracetamol [PMID 25704631]; perfluorooctane-1-sulfonic acid [PMID 27153767]; ribonucleotide; sodium arsenite [PMID 34032870]; sunitinib [PMID 31533062]; urethane [PMID 28818685]; valproic acid [PMID 23179753].